Text mining of the figure suggests these Homo sapiens genes: SMAD3, CDC42, SMAD4, RHOA

Caption: The Small GTPase non-Smad pathway. RhoA can be activated by TGF-β via either Smad-dependent or independent routes to induce actin stress fiber formation during EMT. TGF-β also induces the dissolution of tight junctions during EMT by recruiting Cdc42 to the receptor complex, and by triggering degradation of RhoA at cellular protrusions. TGF-β-induced RhoA degradation requires phosphorylation of Par6 by TβRII and the Smurf1 E3 ligase.
Paper: Non-Smad pathways in TGF-β signaling. Ying E Zhang. Cell Res. ;19(1):128-139. PMC2635127, F3
Pathway figure: Small GTPase non-Smad pathway
